Relations of Homo sapiens tetracosatetraenoyl carnitine in Recon X, through Pathway Commons
The pairs below are inferred automatically from reactions and complexes. Any citations are for those, not for the pair itself.

tetracosatetraenoyl carnitine is produced from (9Z,12Z,15Z,18Z)-tetracosatetraenoyl-CoA; (R)-carnitine.
tetracosatetraenoyl carnitine is used to produce (9Z,12Z,15Z,18Z)-tetracosatetraenoyl-CoA; (R)-carnitine.
tetracosatetraenoyl carnitine reacts with coenzyme A(4-).